Pathway: L-leucine biosynthesis
Organism: Francisella tularensis subsp. holarctica (strain LVS)

Class: Amino-acid biosynthesis

Sub-pathway: L-leucine from 3-methyl-2-oxobutanoate
Step 2 of 4: 3-isopropylmalate dehydratase small subunit, gene leuD (FTL_1888), UniProt Q2A1A1, EC 4.2.1.33
  (2R,3S)-3-isopropylmalate = (2S)-2-isopropylmalate [RHEA:32287]
  Evidence for the pathway: by sequence model
